BYSL: pathway-derived functional interactions
Reactome functional interaction network. Organism: Homo sapiens.

- BYSL is acted on by [activation, same complex, shared input] CSNK1D, CSNK1E.
- BYSL is acted on by [activation] BUD23.
- BYSL is acted on by [catalysis, same complex, shared input] NOB1.
- BYSL is functionally linked, without direction, to [same complex] FAU, LTV1, PNO1, RIOK1, RIOK2, RPP14, RPP21, RPP25, RPP30, RPP38, RPP40, RPS10, RPS11, RPS12, RPS13, RPS14, RPS15, RPS15A, RPS16, RPS17, RPS18, RPS19, RPS2, RPS20, RPS21, RPS23, RPS24, RPS25, RPS26, RPS27, RPS27A, RPS28, RPS29, RPS3, RPS3A, RPS4X, RPS4Y1, RPS5, RPS6, RPS7, RPS8, RPS9, RPSA, TSR1.
- BYSL is functionally linked, without direction, to [shared input] RIOK3.